# Rex regulon

Organism: Fervidobacterium nodosum Rt17-B1
Source: RegPrecise 3
Regulator type: Transcription factor
Regulation mode: repressor
Size: 18 genes in 7 operons
Method: comparative genomics reconstruction; positions are relative to the first gene's start codon

Regulated operons:
Operon TM1420-TM1421-TM1423
  Site: TcGTGAAAtaaTTaACgA at -52 (score 5.3)
  TM1420 (Fnod_0319): Fe-hydrogenase, thioredoxin subunit, 2Fe-2S cluster binding protein
  TM1421 (Fnod_0318): Fe-hydrogenase, 2Fe-2S iron-sulfur cluster binding protein
  TM1423 (Fnod_0317): predicted protein serine/threonine phosphatase
Operon hydC-hydB-hydA-rex1
  Sites: TTGTGAAAAaaaTaACgt at -125 (score 5); acGTtAtAAaaaTaACAA at -111 (score 4.7)
  hydC (Fnod_0227): Fe-hydrogenase, gamma subunit, FeS cluster containing
  hydB (Fnod_0226): Fe-hydrogenase, beta subunit, FeS cluster, FMN, NAD(P)H dehydrogenase activity
  hydA (Fnod_0225): Fe-hydrogenase, alpha subunit, FeS cluster, hydrogenase activity
  rex1 (Fnod_0224): Redox sensitive transcriptional regulator paralog, Rex family
Operon noxE2
  Site: aaGTGAAAAaaaTaACtt at -65 (score 4.5)
  noxE2 (Fnod_0587): NADH oxidase (EC 1.6.99.3)
Operon adhA
  Site: AAGTGATTTTTTTCACAA at -78 (score 5)
  adhA (Fnod_1174): Alcohol dehydrogenase (EC 1.1.1.1), Fe-dependent
Operon gap-pgk-tpi
  Site: TTGTacAAtTTTTCACgA at -77 (score 4.7)
  gap (Fnod_0740): NAD-dependent glyceraldehyde-3-phosphate dehydrogenase (EC 1.2.1.12)
  pgk (Fnod_0739): Phosphoglycerate kinase (EC 2.7.2.3)
  tpi (Fnod_0738): Triosephosphate isomerase (EC 5.3.1.1)
Operon TM0179
  Site: TAGTGAAAAACTTGACAA at -86 (score 4.6)
  TM0179 (Fnod_0241): hypothetical protein
Operon hycA-hycB-hycC-hycE-hycF
  Site: ATGTTATAATAATCACGA at -38 (score 4.8)
  hycA (Fnod_0995): NAD-reducing Fe-hydrogenase, subunit HycA (EC 1.12.7.2)
  hycB (Fnod_0994): NAD-reducing Fe-hydrogenase, subunit HycB (EC 1.12.7.2)
  hycC (Fnod_0993): NAD-reducing Fe-hydrogenase, subunit HycC (EC 1.12.7.2)
  hycE (Fnod_0992): NAD-reducing Fe-hydrogenase, subunit HycE (EC 1.12.7.2)
  hycF (Fnod_0991): NAD-reducing Fe-hydrogenase, subunit HycF (EC 1.12.7.2)

Biological process: Energy metabolism
Effector: NADH
Regulator family: Rex
Regulator locus tag: Fnod_0423
Regulog: Rex - Thermotogales
